Developmental Control of Size in Insects
The Developmental Control of Size in Insects. H. Frederik Nijhout, et al. Wiley Interdiscip Rev Dev Biol. ;3(1):113-134. PMC4048863, F1

This is the general pathway discussed in the text. Nutrients stimulate the insulin, PTTH/ecdysone and TOR pathways. Although the entire pathway is potentially present in all cells, not all these reactions occur at the same time in development, and different tissues such as fat body and imaginal discs may express different subsets of this complex signaling system. JH can inhibit or direct ecdysone signaling depending on tissue and developmental stage.
